Relations of Homo sapiens RTL8B in Comparative Toxicogenomics Database, through Pathway Commons

RTL8B is affected by N(alpha)-methyl-L-tryptophan [PMID 31054353]; Resveratrol [PMID 23557933]; acrylamide [PMID 32763439]; aristolochic acid A [PMID 33212167]; benzo[a]pyrene [PMID 27901495]; bisphenol A [PMID 33670352]; cadmium atom [PMID 35301059]; cisplatin [PMID 27392435]; lead(0) [PMID 28903495]; methylparaben [PMID 31745603]; propanal [PMID 26079696]; rotenone [PMID 29955902]; sulforaphane [PMID 31838189]; sunitinib [PMID 31533062]; valproic acid [PMID 29154799].